Lesiczka2024 - Genome-scale Metabolic Model Midichloria mitochondrii (BioModels MODEL2404170001): Valine, leucine and isoleucine degradation
Organism: Candidatus Midichloria mitochondrii
8 reactions and 4 genes.
The model assigns no subsystems; reactions are grouped by the KEGG pathway of their KEGG reaction, so a group may be only a fragment of its pathway.

1. 2 Methylprop 2 enoyl CoA  2 Methylbut 2 enoyl CoA (ECOAH9ir), EC 4.2.1.17
   Trans-2-Methylbut-2-enoyl-CoA + H2O => (S)-3-Hydroxy-2-methylbutyryl-CoA  (cytosol)

2. 3 hydroxyacyl CoA dehydrogenase  2 Methylacetoacetyl CoA (HACD9), EC 1.1.1.178, 1.1.1.35
   (S)-3-Hydroxy-2-methylbutyryl-CoA + Nicotinamide adenine dinucleotide <=> 2-Methyl-3-acetoacetyl-CoA + H+ + Nicotinamide adenine dinucleotide - reduced  (cytosol)
   Genes: Ir9_Mm_01271

3. 2-Methylacetyl-CoA thiolase (MACCOAT), EC 2.3.1.16, 2.3.1.9
   2-Methyl-3-acetoacetyl-CoA + Coenzyme A => Acetyl-CoA + Propanoyl-CoA  (cytosol)
   Genes: Ir9_Mm_01353

4. Acetyl-CoA C-acetyltransferase (ACACT1r), EC 2.3.1.9
   2 Acetyl-CoA <=> Acetoacetyl-CoA + Coenzyme A  (cytosol)
   Genes: Ir9_Mm_01352 or Ir9_Mm_01353

5. Isoleucine transaminase (ILETA), EC 2.6.1.42
   2-Oxoglutarate + L-Isoleucine <=> (S)-3-Methyl-2-oxopentanoate + L-Glutamate  (cytosol)
   Genes: Ir9_Mm_00897

6. Leucine transaminase (LEUTA), EC 2.6.1.42, 2.6.1.6, 2.6.1.67
   2-Oxoglutarate + L-Leucine <=> 4-Methyl-2-oxopentanoate + L-Glutamate  (cytosol)
   Genes: Ir9_Mm_00897

7. Leucine transaminase (irreversible) (LEUTAi), EC 2.6.1.42, 2.6.1.6, 2.6.1.67
   4-Methyl-2-oxopentanoate + L-Glutamate => 2-Oxoglutarate + L-Leucine  (cytosol)
   Genes: Ir9_Mm_00897

8. Valine transaminase (VALTA), EC 2.6.1.42, 2.6.1.6
   2-Oxoglutarate + L-Valine <=> 3-Methyl-2-oxobutanoate + L-Glutamate  (cytosol)
   Genes: Ir9_Mm_00897